Plg (MGI:MGI:97620)
Organism: Mus musculus
Type: Gene Ontology causal activity model

Annotated activities:
- Plg acts causally upstream of or within mononuclear cell migration [mutant phenotype: PMID 17690254]
- Plg acts causally upstream of or within negative regulation of angiogenesis [author statement supported by traceable reference: PMID 12167431]
- Plg acts causally upstream of or within labyrinthine layer blood vessel development (results in development of extraembryonic component) [mutant phenotype: PMID 12900459]
- Plg acts causally upstream of or within tissue regeneration (occurs in skeletal musculature) [mutant phenotype: PMID 11929773]
- Plg acts causally upstream of or within myoblast differentiation [mutant phenotype: PMID 11929773]
- Plg acts causally upstream of or within trophoblast giant cell differentiation (occurs in extraembryonic component) [mutant phenotype: PMID 12900459]
- Plg acts causally upstream of or within muscle cell cellular homeostasis (occurs in skeletal musculature) [mutant phenotype: PMID 11929773]
Other statements:
- Plg (located in cell surface) [direct assay: PMID 17690254]